MNXR147192: phenyl acetate acetylhydrolase

Reaction: H(+) (MNXM1) + acetate (MNXM26) + phenol (MNXM320) = phenyl acetate (MNXM737266) + H2O (WATER)
Mass and charge balanced.
Compounds:
- H(+) (MNXM1; mnx:PROTON), H, charge 1, SMILES [H+]
- acetate (MNXM26; chebi:30089), C2H3O2, charge -1, SMILES CC(=O)[O-]
- phenol (MNXM320; chebi:15882), C6H6O, charge 0, SMILES OC1=CC=CC=C1
- phenyl acetate (MNXM737266; chebi:8082), C8H8O2, charge 0, SMILES CC(=O)OC1=CC=CC=C1
- H2O (WATER; mnx:WATER), H2O, charge 0, SMILES [H]O[H]
EC numbers: 3.1.1.2 (arylesterase)

The same reaction in each source database:
- KEGG R01241 (phenyl acetate acetylhydrolase): Phenol + Acetate <=> Phenyl acetate + H2O
- KEGG R07342 (aryl-ester hydrolase): Phenyl acetate + H2O <=> Phenol + Acetate
- MetaCyc RXN-20743: phenyl acetate + H2O => phenol + acetate + H+
- ModelSEED rxn00924 (phenyl acetate acetylhydrolase; R01241; aryl-ester hydrolase): Acetate + H+ + Phenol = H2O + PACT
